# Mitoxantrone (INN)
KEGG drug D08224
Also called: Misostol (TN)

## Properties
* Formula: C22H28N4O6
* Exact mass: 444.2009
* Mol weight: 444.48

## Efficacy
* Antineoplastic, Topoisomerase II inhibitor

## Targets
* TOP2

## Metabolism
* Transporter: ABCG2, ABCC2

## Class
* Antineoplastic
* DG01727  Anthraquinone antineoplastic
* DG01529  Topoisomerase inhibitor
* DG01527  Topoisomerase II inhibitor
* Transporter substrate
* DG02861  ABCC2 substrate
* DG01913  ABCG2 substrate

## Classification
* Anatomical Therapeutic Chemical (ATC) classification > L ANTINEOPLASTIC AND IMMUNOMODULATING AGENTS > L01 ANTINEOPLASTIC AGENTS > L01D CYTOTOXIC ANTIBIOTICS AND RELATED SUBSTANCES > L01DB Anthracyclines and related substances > L01DB07 Mitoxantrone
* Drug groups > Antineoplastic > DG01727  Anthraquinone antineoplastic > DG00701  Mitoxantrone
* Drug groups > Antineoplastic > DG01529  Topoisomerase inhibitor > DG01527  Topoisomerase II inhibitor > DG00701  Mitoxantrone
* Drug groups > Transporter substrate > DG02861  ABCC2 substrate > DG00701  Mitoxantrone
* Drug groups > Transporter substrate > DG01913  ABCG2 substrate > DG00701  Mitoxantrone
* Target-based classification of drugs > Enzymes > Isomerases (EC5) > DNA topoisomerase > TOP2
* Drug metabolizing enzymes and transporters [br08309.html] > Drug transporters

## Comment
* anthraquinone derivative - anthrapyrazole
* Same as: C11195
* ATC code: L01DB07
* Chemical structure group: DG00701
* Product (DG00701): D02166<JP/US>

## Cross-references
* CAS: 65271-80-9
* PubChem: 96024912
* ChEBI: 50729
* PDB-CCD: MIX[PDBj]
* LigandBox: D08224
* J-GLOBAL: J19.969I
